Text mining of the figure suggests these Homo sapiens genes: CDC25C, CDC25A, ATM, NLRP2, KPNA2, TP53, MDC1, CDC25B, RAD50

Caption: Schematic presentation of MRN complex recruitment towards radiation induced DNA damage foci. The MRN complex initiates a cascade of phosphorylation events, which activate DNA damage response (DDR) protein kinases for cell cycle arrest during repair. Ionizing radiation induced foci (RIF) on DNA generated due to the phosphorylation of conserved histone H2A variant, H2AX at serine 139 residue []. The phosphorylated form ?-H2AX covered the large region of chromatin including the damaged site per DNA within the few minutes and reached at peak in 30 min of IR exposure []. The C-terminal of NBS1 101 amino acid sequences are the strongly interacting sites for Mre11 as well as are the sites for attachment of ataxia telangiectasia mutant (ATM), an another DNA repair protein []. The MRN mediated DNA end processing also generates small ssDNA oligomers due to the endonuclease activity of Mre11 subunit []. Under normal conditions, ATM dimer composition (inactive form) exits within the cytoplasm whereas DDR initiate autophosphorylation at ser-1981 residue of ATM. In reverse, ATM phosphorylated the MR bound NBS1 subunit at ser-343 residue. The phosphorylation events form an active MRN–ATM complex. The MRN–ATM complex binds to the RIF to stimulate the downstream DDR pathway. At the same time, several other protein kinases also are recruited towards RIF i.e. mediator of DNA damage CHK1 (MDC1), binding protein1 (53BP1) which directly link up with the ?H2AX foci. The phosphorylated ATM is attached with FHA domain of MDC1 protein that primarily holds the ?-H2AX with its other domain BRCT. The activated ATM phosphorylated the cell cycle checkpoint 2 (Chk2) at Ther-68 residue. The phosphorylated Chk2 mediated cdc25C phosphorylation at ser-216 residue inhibited the cdk1 activity and thus arrested the cell cycle at the G2/M phase. ATM-Chk2 association also phosphorylate ser-20 residue of p53, thereby activating the apoptosis of severely injured unrepaired DNA. ATM mediated direct phosphorylation of p53–p21 complex at multiple sites helps in DNA repair and cell cycle arrest at the G1 phase.
Paper: Concerted action of Nrf2-ARE pathway, MRN complex, HMGB1 and inflammatory cytokines - Implication in modification of radiation damage. Anuranjani, et al. Redox Biol. 2014;2:832-846. PMC4085347, F5
Pathway figure: Schematic presentation of MRN complex recruitment towards radiation induced DNA damage foci
